Gap-filling DNA repair synthesis and ligation in TC-NER

Organism: Homo sapiens
Source: Reactome R-HSA-6782210

Parent pathway: Transcription-Coupled Nucleotide Excision Repair (TC-NER)

In transcription-coupled nucleotide excision repair (TC-NER), similar to global genome nucleotide excision repair (GG-NER), DNA polymerases delta or epsilon, or the Y family DNA polymerase kappa, fill in the single stranded gap that remains after dual incision. DNA ligases LIG1 or LIG3, subsequently seal the single stranded nick by ligating the 3' end of the newly synthesized patch with the 5' end of incised DNA (Staresincic et al. 2009, Ogi et al. 2010, Arakawa et al. 2012, Paul-Konietzko et al. 2015).
References, PMID: 26131740, 22127868, 19279666, 20227374

Steps in order:

1. Repair DNA synthesis of ~27-30 bases long patch by POLD, POLE or POLK in TC-NER
In transcription-coupled nucleotide excision repair (TC-NER), as well as in global genome nucleotide excision repair (GG-NER), the DNA synthesis complex (NER post-incision complex) consisting of PCNA, RPA, RFC and polymerase delta (POLD) or epsilon (POLE) complexes performs DNA repair synthesis after the damaged DNA strand is incised 5' to the lesion by the endonuclease complex ERCC1:ERCC4 (ERCC1:XPF) and 3' to the lesion by the endonuclease XPG (ERCC5). Depending on damage-induced PCNA monoubiquitination, DNA polymerase kappa (POLK) may also be involved in gap-filling DNA synthesis during nucleotide excision repair (NER) (Balajee et al. 1998, Staresincic et al. 2009, Ogi et al. 2010, Overmeer et al. 2011).
Inputs: TC-NER post-incision complex:incised DNA without lesion:trimmed nascent mRNA:PCNA:(PCNA:POLD,POLE),(MonoUb:K164-PCNA:POLK):RPA:RFC + dNTP
Outputs: PPi + TC-NER post-incision complex:SSB-dsDNA:trimmed nascent mRNA: (PCNA:POLD,POLE), (MonoUb:K164-PCNA:POLK):RPA:RFC
Location: nucleoplasm
Enzyme or catalyst: TC-NER post-incision complex:incised DNA without lesion:trimmed nascent mRNA:PCNA:(PCNA:POLD,POLE),(MonoUb:K164-PCNA:POLK):RPA:RFC, DNA-directed DNA polymerase activity (active unit: POLD,POLE) (EC 2.7.7.7)
Where:
  TC-NER post-incision complex:incised DNA without lesion:trimmed nascent mRNA:PCNA:(PCNA:POLD,POLE),(MonoUb:K164-PCNA:POLK):RPA:RFC = complex of (PCNA:POLD,POLE), (MonoUb:K164-PCNA:POLK):RPA:RFC, CSA:DDB1:CUL4:RBX1, TFIIH, UVSSA:USP7, XAB2 complex, TCEA1, incised DNA without lesion:trimmed nascent mRNA, Ub,p-POLR2, ERCC6
  (PCNA:POLD,POLE), (MonoUb:K164-PCNA:POLK):RPA:RFC = complex of RPA heterotrimer, RFC Heteropentamer, (PCNA:POLD,POLE),(MonoUb:K164-PCNA:POLK)
  RPA heterotrimer = complex of RPA2, RPA1, RPA3
  RFC Heteropentamer = complex of RFC3, RFC1, RFC5, RFC2, RFC4
  (PCNA:POLD,POLE),(MonoUb:K164-PCNA:POLK) = any of PCNA:POLD,POLE, MonoUb:K164-PCNA homotrimer:POLK
  PCNA:POLD,POLE = complex of PCNA homotrimer, POLD,POLE
  PCNA homotrimer = complex of 3 PCNA
  POLD,POLE = any of DNA Polymerase delta tetramer, DNA polymerase epsilon
  DNA Polymerase delta tetramer = complex of POLD2, POLD4, POLD3, POLD1
  DNA polymerase epsilon = complex of POLE2, POLE4, POLE, POLE3
  MonoUb:K164-PCNA homotrimer:POLK = complex of MonoUb:K164-PCNA homotrimer, POLK
  MonoUb:K164-PCNA homotrimer = complex of 2 PCNA, MonoUb:K164-PCNA
  MonoUb:K164-PCNA = complex of MonoUb-K164-PCNA, Ubiquitin
  MonoUb-K164-PCNA: with ubiquitinylated lysine at 164
  Ubiquitin = any of RPS27A(1-76), UBA52(1-76), UBB(1-76), UBB(77-152), UBB(153-228), UBC(1-76), UBC(77-152), UBC(153-228), UBC(229-304), UBC(305-380), UBC(381-456), UBC(457-532), UBC(533-608), UBC(609-684)
  CSA:DDB1:CUL4:RBX1 = complex of ERCC8, CUL4, DDB1, RBX1
  CUL4 = any of CUL4A, CUL4B
  TFIIH = complex of GTF2H2, GTF2H5, ERCC2, ERCC3, GTF2H4, CAK, GTF2H1, GTF2H3
  CAK = complex of CDK7, MNAT1, CCNH
  UVSSA:USP7 = complex of USP7, UVSSA
  XAB2 complex = complex of ISY1, AQR, PPIE, PRPF19, ZNF830, XAB2
  Ub,p-POLR2 = complex of POLR2J, POLR2G, POLR2H, POLR2E, POLR2L, POLR2B, POLR2K, Ub,p-S2,S5(CTD)-POLR2A, Ubiquitin, POLR2I, POLR2D, POLR2F, POLR2C
  Ub,p-S2,S5(CTD)-POLR2A: with O-phospho-L-serine at 1843, O-phospho-L-serine at 1847, ubiquitinylated lysine, O-phospho-L-serine at 1850, O-phospho-L-serine at 1857, O-phospho-L-serine at 1861, O-phospho-L-serine at 1864, O-phospho-L-serine at 1868, O-phospho-L-serine at 1871, O-phospho-L-serine at 1875, O-phospho-L-serine at 1878, O-phospho-L-serine at 1882, O-phospho-L-serine at 1889, O-phospho-L-serine at 1892, O-phospho-L-serine at 1896, O-phospho-L-serine at 1899, O-phospho-L-serine at 1906, O-phospho-L-serine at 1910, O-phospho-L-serine at 1913, O-phospho-L-serine at 1917, O-phospho-L-serine at 1920, O-phospho-L-serine at 1924, O-phospho-L-serine at 1927, O-phospho-L-serine at 1931, O-phospho-L-serine at 1934
  dNTP = 2'-deoxyribonucleoside triphosphate
  TC-NER post-incision complex:SSB-dsDNA:trimmed nascent mRNA: (PCNA:POLD,POLE), (MonoUb:K164-PCNA:POLK):RPA:RFC = complex of (PCNA:POLD,POLE), (MonoUb:K164-PCNA:POLK):RPA:RFC, CSA:DDB1:CUL4:RBX1, TFIIH, UVSSA:USP7, SSB-dsDNA:trimmed nascent mRNA, XAB2 complex, TCEA1, Ub,p-POLR2, ERCC6
References, PMID: 9875289, 19279666, 21282463, 20227374
Follows, from another pathway: 3' incision by ERCC5 (XPG) in TC-NER (in Dual incision in TC-NER)
Next: step 2

2. Ligation of newly synthesized repair patch to incised DNA in TC-NER
The nucleotide excision repair (NER) is completed when the newly synthesized fragment is ligated to the incised DNA strand, thus sealing the single stranded nick (SSB). Two DNA ligases, LIG1 and LIG3, can perform the ligation in transcription-coupled NER (TC-NER), as well as in global genome NER (GG-NER) (Arakawa et al. 2012, Paul-Konietzko et al. 2015).
Inputs: TC-NER post-incision complex:SSB-dsDNA:trimmed nascent mRNA: (PCNA:POLD,POLE), (MonoUb:K164-PCNA:POLK):RPA:RFC
Outputs: (PCNA:POLD,POLE), (MonoUb:K164-PCNA:POLK):RPA:RFC + TC-NER post-incision complex:dsDNA with transcription bubble
Location: nucleoplasm
Enzyme or catalyst: LIG1,LIG3:XRCC1, DNA ligase activity (EC 6.5.1)
Where:
  TC-NER post-incision complex:dsDNA with transcription bubble = complex of CSA:DDB1:CUL4:RBX1, TFIIH, UVSSA:USP7, dsDNA with transcription bubble, XAB2 complex, TCEA1, Ub,p-POLR2, ERCC6
  LIG1,LIG3:XRCC1 = any of LIG1, LIG3:XRCC1
  LIG3:XRCC1 = complex of XRCC1, LIG3
References, PMID: 26131740, 22127868
Leads on, in another pathway, to: Recovery of RNA synthesis after TC-NER (in Transcription-Coupled Nucleotide Excision Repair (TC-NER))

Participating genes (62): AQR, CCNH, CDK7, CUL4A, CUL4B, DDB1, ERCC2, ERCC3, ERCC6, ERCC8, GTF2H1, GTF2H2, GTF2H3, GTF2H4, GTF2H5, ISY1, LIG1, LIG3, MNAT1, PCNA, POLD1, POLD2, POLD3, POLD4, POLE, POLE2, POLE3, POLE4, POLK, POLR2A, POLR2B, POLR2C, POLR2D, POLR2E, POLR2F, POLR2G, POLR2H, POLR2I, POLR2J, POLR2K, POLR2L, PPIE, PRPF19, RBX1, RFC1, RFC2, RFC3, RFC4, RFC5, RPA1, RPA2, RPA3, RPS27A, TCEA1, UBA52, UBB, UBC, USP7, UVSSA, XAB2, XRCC1, ZNF830